EC 3.5.1.9: arylformamidase (BRENDA) (part 1 of 2)
Reaction: N-formyl-L-kynurenine + H2O = formate + L-kynurenine
Class: Hydrolases > Acting on carbon-nitrogen bonds, other than peptide bonds > In linear amides
Synonyms: kynurine formamidase, formylase, formylkynureninase, formylkynurenine formamidase, formamidase I, formamidase II, KFase, KFA, AFMID, kynurenine formamidase, formyl kynurenine formamidase, FKF, Bna7p, KynB
BRENDA pathways: tryptophan metabolism
KEGG pathways: Glyoxylate and dicarboxylate metabolism; Tryptophan metabolism
MetaCyc pathways: 3-hydroxy-4-methyl-anthranilate biosynthesis I; 3-hydroxy-4-methyl-anthranilate biosynthesis II; 3-hydroxyquinaldate biosynthesis; L-tryptophan degradation I (via anthranilate); L-tryptophan degradation XI (mammalian, via kynurenine); L-tryptophan degradation to 2-amino-3-carboxymuconate semialdehyde; quinoxaline-2-carboxylate biosynthesis

Protein:
- Bos taurus, Streptomyces parvulus, Gallus gallus, Meyerozyma guilliermondii, Rhodotorula mucilaginosa, Rhodotorula sphaerocarpa, Rhodotorula toruloides, Yarrowia lipolytica, Rattus sp., Drosophila melanogaster, Neurospora crassa, Cavia porcellus, Oryctolagus cuniculus, Cupriavidus metallidurans, Cupriavidus metallidurans CH34, Pseudomonas aeruginosa, Heliconius melpomene, Oncorhynchus mykiss [Serrano 1991a, Serrano 1991b, Katz 1987, Brown 1986, Brown 1980, Seifert 1979, Bode 1979b, Menge 1979, Moore 1978, Jacobson 1978, Tsuda 1974, Bailey 1974, Arndt 1973, Shinohara 1970, Santti 1969, Santti 1968, Jakoby 1954, Mehler 1950, Kurnasov 2003, Ferguson 2009, Gonzalez Esquivel 2017]
- 1 form, formamidase I; Cyberlindnera jadinii, Saccharomyces cerevisiae [Bode 1979b, Moore 1975]
- 1form, formamidase I; Cyberlindnera fabianii [Bode 1979b]
- 2 forms, formamidase I and II; Ogataea henricii, Drosophila melanogaster, Drosophila virilis [Bode 1979a, Bode 1979b, Moore 1975]
- chicken, formamidase I; Gallus gallus [Moore 1975]
- formamidase I; Bos taurus [Moore 1975]
- formamidase II; Sus scrofa, Mus musculus [Shinohara 1977, Moore 1975]
- frog, formamidase II; Lithobates pipiens [Moore 1975]
- gene Afmid; Mus musculus [Dobrovolsky 2005]
- guinea pig, formamidase II; Cavia porcellus [Shinohara 1977]
- housefly, formamidase I; Musca domestica [Moore 1975]
- not present in liver; no activity in Mus musculus, no activity in Rattus sp. [Shinohara 1977]
- rabbit, formamidase II; Oryctolagus cuniculus [Shinohara 1977]
- rainbow trout; Oncorhynchus mykiss [Serrano 1991a, Serrano 1991b]
- strain ATCC 14579; Bacillus cereus [Kurnasov 2003]
- AFMID (A0A287B5F1); Sus scrofa [Gonzalez Esquivel 2017]
- AFMID (F6WFA7); Equus caballus [Gonzalez Esquivel 2017]
- Afmid (M0RC77); Rattus norvegicus [Gonzalez Esquivel 2017]
- Afmid (Q8K4H1); Mus musculus [Pabarcus 2005]
- BNA7 (Q04066); Saccharomyces cerevisiae [Wogulis 2008]
- E1C2H6; Gallus gallus, Gallus gallus White leghorns [Seifert 2013, Seifert 2017]
- KFase (Q9VMC9) (gene CG9542); Drosophila melanogaster [Han 2012]
- kynB (B4E9I9) (gene kynB); Burkholderia cenocepacia [Diaz-Saez 2014]
- kynB (Q63WP3); Burkholderia pseudomallei, Burkholderia pseudomallei K96243 [Butt 2016]
- kynB (Q81PP9) (gene kynB); Bacillus anthracis [Diaz-Saez 2014]
- kynB (Q9I234) (gene kynB); Pseudomonas aeruginosa [Diaz-Saez 2014]
- NCU06801 (F5HBR2); Neurospora crassa, Neurospora crassa ATCC 24698 [Gonzalez Esquivel 2017]
- SCO3644 (Q9X8R1) (gene SCO3644; gene kynB or SCO3644); Streptomyces coelicolor, Streptomyces coelicolor M145 [Zummo 2012]

Reaction and mechanism:
- N-formyl-L-kynurenine + H2O = formate + L-kynurenine (the catalytic triad is formed by residues Ser162, Asp247, and His279); Mus musculus [Pabarcus 2005]
- N-formyl-L-kynurenine + H2O = formate + L-kynurenine (the presence of a bridging water/hydroxide ligand in conjunction with the placement of an active site histidine supports a distinctive amidation mechanism, proposed mechanism with intermediate state, overview); Pseudomonas aeruginosa, Burkholderia cenocepacia, Bacillus anthracis [Diaz-Saez 2014]
- N-formyl-L-kynurenine + H2O = formate + L-kynurenine (via tetrahedral intermediate, enzyme structure and catalytic mechanism, overview); Drosophila melanogaster [Han 2012]

Natural substrates and products:
- an enzyme other than the aryl formamidase additionally catalyzes the formation of L-kynurenine in kidney; Mus musculus [Dobrovolsky 2005]
- 5-hydroxyformyl-DL-kynurenine + H2O -> 5-hydroxy-DL-kynurenine + formate; Rattus sp. [Tsuda 1974]
- N-formyl-L-kynurenine + H2O -> formate + L-kynurenine; Mus musculus, Streptomyces coelicolor, Streptomyces coelicolor M145, Drosophila melanogaster, Pseudomonas aeruginosa, Burkholderia cenocepacia, Bacillus anthracis, Gallus gallus, Gallus gallus White leghorns [Pabarcus 2005, Zummo 2012, Han 2012, Diaz-Saez 2014, Seifert 2017]
- N-formyl-L-kynurenine + H2O -> formate + L-kynurenine (step in tryptophan metabolism and biosynthesis of kynurenine-derived derivatives, e.g. kynurenic acid, quinolinic acid, nicotinamide, NAD+, and NADP+, pathway disruption causes neurotoxicity and immunotoxicity, overview); Mus musculus [Dobrovolsky 2005]
- N-formyl-L-kynurenine + H2O -> formate + L-kynurenine (the enzyme forms part of the kynurenine pathway which metabolises tryptophan to anthranilate); Burkholderia pseudomallei, Burkholderia pseudomallei K96243 [Butt 2016]
- N-formyl-L-kynurenine + H2O -> L-kynurenine + formate; Bos taurus, Oncorhynchus mykiss, Streptomyces parvulus, Gallus gallus, Ogataea henricii, Cyberlindnera jadinii, Saccharomyces cerevisiae, Yarrowia lipolytica, Meyerozyma guilliermondii, Rhodotorula toruloides, Rhodotorula mucilaginosa, Cyberlindnera fabianii, Rhodotorula sphaerocarpa, Rattus sp., Drosophila melanogaster, Neurospora crassa, Oryctolagus cuniculus, Heliconius melpomene [Serrano 1991a, Brown 1986, Seifert 1979, Bode 1979a, Bode 1979b, Menge 1979, Moore 1978, Moore 1975, Tsuda 1974, Bailey 1974, Arndt 1973, Shinohara 1970, Jakoby 1954, Mehler 1950, Ferguson 2009]
- N-formyl-L-kynurenine + H2O -> L-kynurenine + formate (formamidase II is an integral component of the actinomycin-synthesizing system); Streptomyces parvulus [Brown 1980]
- N-formyl-L-kynurenine + H2O -> L-kynurenine + formate (formation of alcohol esters in the presence of alcohols); Cavia porcellus [Santti 1969]
- N-formyl-L-kynurenine + H2O -> L-kynurenine + formate (involved in the pathway of tryptophan degradation); Bos taurus, Oncorhynchus mykiss [Serrano 1991b]
- N-formyl-L-kynurenine + H2O -> L-kynurenine + formate (preferred substrate, involved in formation of antibiotics and NAD+); Streptomyces parvulus [Katz 1987]
- N-formyl-L-kynurenine + H2O -> L-kynurenine + formate (unable to transfer a formyl group directly to tetrahydrofolic acid); Cavia porcellus [Santti 1968]
- N-formyl-m-aminobenzoic acid + H2O -> formate + m-aminobenzoic acid (very low activity); Neurospora crassa [Jakoby 1954]
- N-formyl-o-aminoacetophenone + H2O -> formate + o-aminoacetophenone; Cavia porcellus, Oryctolagus cuniculus [Shinohara 1977]
- N-formyl-o-aminoacetophenone + H2O -> formate + o-aminoacetophenone (22% of activity compared to N-formyl-L-kynurenine); Neurospora crassa [Jakoby 1954]
- N-formyl-o-aminoacetophenone + H2O -> formate + o-aminoacetophenone (60% of activity compared to N-formyl-L-kynurenine); Rattus sp. [Shinohara 1970]
- N-formyl-o-aminoacetophenone + H2O -> formate + o-aminoacetophenone (low activity); Gallus gallus [Seifert 1979]
- N-formyl-o-aminoacetophenone + H2O -> formate + o-aminoacetophenone (low activity for both formamidases I and II); Streptomyces parvulus [Katz 1987, Brown 1986]
- N-formyl-o-aminoacetophenone + H2O -> formate + o-aminoacetophenone (the only substrate); Sus scrofa [Shinohara 1977]
- N-formyl-o-aminonitrobenzene + H2O -> formate + o-nitroaniline (low activity); Neurospora crassa [Jakoby 1954]
- N-formylanthranilic acid + H2O -> formate + anthranilic acid; Rattus sp., Cavia porcellus [Menge 1979, Santti 1968]
- N-formylanthranilic acid + H2O -> formate + anthranilic acid (10times slower hydrolysis than for N-formyl-L-kynurenine); Ogataea henricii [Bode 1979a]
- N-formylanthranilic acid + H2O -> formate + anthranilic acid (13.5% activity compared to N-formyl-L-kynurenine); Rattus sp. [Shinohara 1970]
- N-formylanthranilic acid + H2O -> formate + anthranilic acid (24% of activity compared to N-formyl-L-kynurenine); Neurospora crassa [Jakoby 1954]
- N-formylanthranilic acid + H2O -> formate + anthranilic acid (formation of alcohol esters in the presence of alcohols); Cavia porcellus [Santti 1969]
- N-formylanthranilic acid + H2O -> formate + anthranilic acid (involvement in anthranilate cycle); Cyberlindnera jadinii, Saccharomyces cerevisiae, Yarrowia lipolytica, Meyerozyma guilliermondii, Rhodotorula toruloides, Rhodotorula mucilaginosa, Ogataea henricii, Cyberlindnera fabianii, Rhodotorula sphaerocarpa [Bode 1979b]
- N-formylanthranilic acid + H2O -> formate + anthranilic acid (low activity); Oryctolagus cuniculus [Mehler 1950]

Substrates and products:
- (2-nitrophenyl)acetate + H2O -> 2-nitrophenol + acetic acid; Rattus sp. [Menge 1979]
- 2-chloro-N-(1-naphthyl)acetamide + H2O -> chloroacetate + 1-naphthylamine (low activity); Gallus gallus [Seifert 1979]
- 2-methylformanilide + H2O -> 2-methylaniline + formate; Cupriavidus metallidurans, Cupriavidus metallidurans CH34 [Kurnasov 2003]
- acetanilide + H2O -> acetate + aniline (formation of alcohol esters in the presence of alcohols); Cavia porcellus [Santti 1969]
- formanilide + H2O -> formate + aniline (poor activity); Rattus sp. [Shinohara 1970]
- N-acetylanthranilic acid + H2O -> acetate + anthranilic acid (formation of alcohol esters in the presence of alcohols); Cavia porcellus [Santti 1969]
- N-formyl-2-aminobenzenesulfonic acid + H2O -> formate + 2-aminobenzenesulfonic acid (low activity); Oryctolagus cuniculus [Mehler 1950]
- N-formyl-4-(methylamino)-benzoic acid + H2O -> 4-methylaminobenzoic acid + formate; Cupriavidus metallidurans, Cupriavidus metallidurans CH34 [Kurnasov 2003]
- N-formyl-DL-kynurenine + H2O -> L-kynurenine + formate + N-formyl-D-kynurenine (mixture of equal amounts of D- and L-kynurenine; product: N-formyl-D-kynurenine might inhibit activity); Bos taurus, Oncorhynchus mykiss [Serrano 1991b]
- N-formyl-L-kynurenine + H2O -> formate + L-kynurenine; Mus musculus, Oncorhynchus mykiss, Rattus norvegicus, Equus caballus, Sus scrofa, Neurospora crassa, Neurospora crassa ATCC 24698, Burkholderia pseudomallei, Burkholderia pseudomallei K96243 [Dobrovolsky 2005, Gonzalez Esquivel 2017, Butt 2016]
- N-formyl-L-kynurenine + H2O -> formate + L-kynurenine (analysis of enzyme-substrate complex structure using the crystal structure of enzyme-inhibitor PMSF complex and molecular docking, overview); Drosophila melanogaster [Han 2012]
- N-formyl-L-kynurenine + H2O -> L-kynurenine + formate; Pseudomonas aeruginosa, Bacillus cereus, Cupriavidus metallidurans, Cupriavidus metallidurans CH34, Saccharomyces cerevisiae [Kurnasov 2003, Wogulis 2008]
- N-formylnitroaniline + H2O -> formate + nitroaniline (low activity); Oryctolagus cuniculus [Mehler 1950]
- N1,Nalpha-diformyl-L-kynurenine + H2O -> formate + N-alpha-L-kynurenine; Gallus gallus, Neurospora crassa [Seifert 1979, Jacobson 1978]
- N1,Nalpha-diformyl-L-kynurenine + H2O -> formate + N-alpha-L-kynurenine (lower activity for formamidases I and II than for its natural substrate); Streptomyces parvulus [Katz 1987, Brown 1986]

Cofactors:
- pyridoxal 5'-phosphate (dependent); Saccharomyces cerevisiae [Wogulis 2008]

Metals and ions:
- cations occupy a crowded environment, and, unlike most Zn2+ -dependent enzymes, there is little scope to increase co-ordination number during catalysis; Pseudomonas aeruginosa, Bacillus anthracis [Diaz-Saez 2014]
- no activation by Mg2+, Cu2+ and Ni3+; Cupriavidus metallidurans [Kurnasov 2003]
- presence of Cd2+ and Zn2+ in the active site of, cations occupy a crowded environment, and, unlike most Zn2+ -dependent enzymes, there is little scope to increase co-ordination number during catalysis; Burkholderia cenocepacia [Diaz-Saez 2014]
- Cd2+ (active site-bound); Burkholderia cenocepacia [Diaz-Saez 2014]
- Co3+ (15-20fold activation); Cupriavidus metallidurans [Kurnasov 2003]
- Mn2+ (15-20fold activation); Cupriavidus metallidurans [Kurnasov 2003]
- Zn2+ (required); Streptomyces coelicolor [Zummo 2012]
- Zn2+ (required, the enzyme contains a crowded binuclear zinc catalytic site primed to generate a potent nucleophile, a highly organized and distinctive binuclear Zn2+ catalytic centre in a confined, hydrophobic and relatively rigid active site); Pseudomonas aeruginosa, Burkholderia cenocepacia, Bacillus anthracis [Diaz-Saez 2014]

Activators (+):
- arginine; Oncorhynchus mykiss [Gonzalez Esquivel 2017]
- arginine (30% activation at 20 mM); Bos taurus [Serrano 1991a]
- ascorbate (57% activation at 100 mM); Oncorhynchus mykiss [Serrano 1991a]
- ascorbic acid; Oncorhynchus mykiss [Gonzalez Esquivel 2017]
- butanol (activation e.g. between 0.75-2.5%, v/v, depending on substrate); Cavia porcellus [Santti 1969]
- ethanol (activation e.g. between 2.5-12%, v/v, depending on substrate); Cavia porcellus [Santti 1969]
- L-tryptophan; Oncorhynchus mykiss [Gonzalez Esquivel 2017]
- L-tryptophan (activation from 5-20 mM); Bos taurus [Serrano 1991a]
- lysine (30% activation at 20 mM); Bos taurus [Serrano 1991a]
- methanol (optimal activation e.g. between 5-15%, v/v, depending on substrate); Cavia porcellus [Santti 1969]
- methionine (20% activation at 20 mM); Bos taurus [Serrano 1991a]
- o-aminophenol (activates); Rattus norvegicus [Gonzalez Esquivel 2017]
- o-aminophenol (activation at 0.2 mM); Rattus sp. [Shinohara 1970]
- o-toluidine (activates); Rattus norvegicus [Gonzalez Esquivel 2017]
- Propanol (activation e.g. between 1.5-5%, v/v, depending on substrate); Cavia porcellus [Santti 1969]

Inhibitors (-):
- activity is not affected by Mn2+, Mg2+, Zn2+, Fe2+, Fe3+, ascorbic acid, cysteine, glutathione, p-chloromercuribenzoate, EDTA, KCN, K3Fe(CN)6, Na2S2O6 and sodium formate; Rattus norvegicus [Gonzalez Esquivel 2017]
- determination and analysis of organophosphorus insecticides structural requirements to inhibit in ovo chicken embryo yolk sac membrane kynurenine formamidase, inhibition mechanism, plnED50 values, overview. The dominant electrostatic interactions are localized at nitrogen-1, nitrogen-3, nitrogen of 2-amino substituent of the pyrimidinyl of pyrimidinyl phosphorothioates, and the oxygen of crotonamide carbonyl in crotonamide phosphates. Bulkiness of the substituents at carbon-2 and carbon-6 of the pyrimidinyls and/or N-substituents and carbon-3 substituents of crotonamides are the steric structural components that contribute to in ovo inhibition of the enzyme; Gallus gallus [Seifert 2013]
- no inhibition by PMSF; Cupriavidus metallidurans [Kurnasov 2003]
- no inhibition by p-chloromercuribenzoate; Neurospora crassa [Gonzalez Esquivel 2017]
- 1-pyridine-2-aldoxime 1'-(pyridine-4-aldoxime) dimethyl ether dichloride (HS-3, complete inhibition at 0.5 mM); Gallus gallus [Seifert 1979]
- 2-aminoacetophenone (active site of the BaKynB-2-aminoacetophenone complex, structure, overview); Bacillus anthracis [Diaz-Saez 2014]
- 2-aminoacetophenone (binding structure, overview); Burkholderia cenocepacia, Pseudomonas aeruginosa [Diaz-Saez 2014]
- 2-pyridine aldoxime (31% inhibition at 1 mM); Gallus gallus [Seifert 1979]
- 3-hydroxy-DL-kynurenine (50% inhibition at 0.2 mM, Ki: 8 mM); Oncorhynchus mykiss [Serrano 1991a]
- 3-hydroxykynurenine (potent inhibitor); Oncorhynchus mykiss [Gonzalez Esquivel 2017]
- 3-pyridine aldoxime O-n-propyl ether (43% inhibition at 1 mM); Gallus gallus [Seifert 1979]
- 3-pyridine aldoxime O-phenyl ether (61% inhibition at 1 mM); Gallus gallus [Seifert 1979]
- acetone (inhibition up to 10%, v/v); Cavia porcellus [Santti 1969]
- Ag+; Rattus norvegicus [Gonzalez Esquivel 2017]
- Ag+ (76% inhibition at 0.1 mM); Sus scrofa [Shinohara 1977]
- Ag+ (complete inhibition at 0.01 mM); Streptomyces parvulus [Katz 1987]
- Ag+ (complete inhibition at 0.05 mM); Rattus sp. [Tsuda 1974, Shinohara 1970]
- Ag+ (complete inhibition at 0.1 mM); Gallus gallus [Bailey 1974]
- anthranilic acid; Rattus norvegicus [Gonzalez Esquivel 2017]
- anthranilic acid (29% inhibition at 1-2 mM); Oncorhynchus mykiss [Serrano 1991a]
- anthranilic acid (45% inhibition at 0.5 mM); Rattus sp. [Shinohara 1970]
- anthranilic acid (9% inhibition at 0.5-1 mM); Bos taurus [Serrano 1991a]
- anthranilic acid (Ki: 1.6 mM); Rattus sp. [Menge 1979]
- arsenate (strong inhibition for formamidase I, slight inhibition for formamidase II at 1 mM); Streptomyces parvulus [Katz 1987]
- ascorbate (50% inhibition at 10 mM); Bos taurus [Serrano 1991a]
- Ba2+ (strong inhibition at 1 mM); Bos taurus [Serrano 1991a]
- bis(4-nitrophenyl)phosphate (slight inhibition at 1 mM after 30 min preincubation); Rattus sp. [Arndt 1973]
- bromphenol blue (50% inhibition at 0.024 mM after 5 min preincubation); Gallus gallus [Seifert 1979]
- Carbaryl (moderately potent teratogen, Kd: 0.085 mM); Gallus gallus [Seifert 1979]
- Co2+ (moderate inhibition at 1 mM); Bos taurus, Oncorhynchus mykiss [Serrano 1991a]
- Co2+ (moderate inhibitor); Oncorhynchus mykiss [Gonzalez Esquivel 2017]
- Coumaphos; Gallus gallus [Seifert 2013]
- Cu2+ (21% inhibition at 0.1 mM); Gallus gallus [Bailey 1974]
- Cu2+ (31% inhibition at 1 mM); Rattus sp. [Shinohara 1970]
- Cu2+ (complete inhibition at 1 mM); Streptomyces parvulus [Katz 1987]
- Cu2+ (moderate inhibition at 1 mM); Oncorhynchus mykiss [Serrano 1991a]
- Cu2+ (moderate inhibitor); Oncorhynchus mykiss [Gonzalez Esquivel 2017]
- Cu2+ (strong inhibition at 0.25 mM, more inhibition for formamidase I than formamidase II); Ogataea henricii [Bode 1979a]
- CuSO4; Rattus norvegicus [Gonzalez Esquivel 2017]
- diazinon; Drosophila melanogaster, Gallus gallus [Han 2012, Seifert 2013]
- diazoxon; Drosophila melanogaster [Han 2012]
- diazoxon (highly potent teratogen, Kd: 0.15 mM); Gallus gallus [Seifert 1979]
- dichlorvos; Gallus gallus [Seifert 2013]
- dicrotophos; Gallus gallus [Seifert 2013]
- dicrotophos (inhibition due to the teratogen dicrotophos occurred in yolk sac membranes during the period of embryo highest susceptibility to organophosphorus insecticide teratogens; O,O-dimethyl-O-1[E]-methyl-3-(dimethylamino)-3-oxo-1-propenyl phosphate); Gallus gallus [Seifert 2017]
- dicrotophos (potent teratogen, Kd: 3.2 mM); Gallus gallus [Seifert 1979]
- diethyl dicarbonate (90% inhibition at 0.5 mM); Gallus gallus [Seifert 1979]
- diethyl-(4-nitrophenyl)-phosphate; Rattus norvegicus [Gonzalez Esquivel 2017]
- diethyl-(4-nitrophenyl)-phosphate (marked inhibition); Rattus sp. [Menge 1979]
- diisopropylfluorophosphate (complete inhibition at 0.01 mM); Sus scrofa [Shinohara 1977]
- Dimethoate; Gallus gallus [Seifert 2013]
- dimethyl sulfoxide (inhibition up to 10%, v/v); Cavia porcellus [Santti 1969]
- dioxane (inhibition up to 10%, v/v); Cavia porcellus [Santti 1969]
- EDTA (0.1 mM, complete inactivation); Cupriavidus metallidurans [Kurnasov 2003]
- ethylpirimiphos; Gallus gallus [Seifert 2013]
- etrimfos; Gallus gallus [Seifert 2013]
- Fe2+ (31% inhibition only for formamidase II at 1 mM); Streptomyces parvulus [Katz 1987]
- Hg2+; Rattus norvegicus [Gonzalez Esquivel 2017]
- Hg2+ (20% inhibition at 0.05 mM); Rattus sp. [Tsuda 1974]
- Hg2+ (50% inhibition at 0.1 mM); Sus scrofa [Shinohara 1977]
- Hg2+ (57% inhibition at 0.1 mM); Gallus gallus [Bailey 1974]
- Hg2+ (complete inhibition at 0.05 mM); Rattus sp. [Shinohara 1970]
- Hg2+ (complete inhibition at 1 mM); Streptomyces parvulus, Rattus sp. [Katz 1987, Arndt 1973]
- Hg2+ (moderate inhibition at 1 mM); Bos taurus [Serrano 1991a]
- Hg2+ (potent inhibitor); Oncorhynchus mykiss [Gonzalez Esquivel 2017]
- Hg2+ (strong inhibition at 1 mM); Oncorhynchus mykiss [Serrano 1991a]
- Hg2+ (strong inhibition for both, formamidases I and II); Ogataea henricii [Bode 1979a]
- hydrosulfite (strong inhibition at 1 mM); Streptomyces parvulus [Katz 1987]
- iodoacetamide (slight inhibition at 1 mM for both formamidases I and II); Ogataea henricii [Bode 1979a]
- isoleucine (19% inhibition at 20 mM); Oncorhynchus mykiss [Serrano 1991a]
- KCN; Neurospora crassa [Gonzalez Esquivel 2017]
- L-kynurenine; Rattus norvegicus [Gonzalez Esquivel 2017]
- L-kynurenine (15% inhibition at 0.1 mM, Ki: 0.25 mM); Rattus sp. [Menge 1979]
- L-kynurenine (competitive inhibition, Ki: 0.26 mM); Oncorhynchus mykiss [Serrano 1991a]
- L-kynurenine (marked inhibition above 0.1 mM); Bos taurus [Serrano 1991a]
- L-kynurenine (potent inhibitor); Oncorhynchus mykiss [Gonzalez Esquivel 2017]
- L-kynurenine (strong non-competitive inhibition); Sus scrofa [Shinohara 1977]
- L-tryptophan (non-competitive inhibition, Ki: 5.24 mM); Oncorhynchus mykiss [Serrano 1991a]
- leptophos; Gallus gallus [Seifert 2013]
- malathion; Gallus gallus [Seifert 2013]
- methamidophos; Gallus gallus [Seifert 2013]
- methionine (20% inhibition at 20 mM); Oncorhynchus mykiss [Serrano 1991a]
- methyl parathion (O,O-dimethyl-O-4-nitrophenyl phosphorothioate); Gallus gallus [Seifert 2017]
- methyl-triphenyl phosphonium bromide; Gallus gallus [Seifert 1979]
- methylchlorpyriphos; Gallus gallus [Seifert 2013]
- methylparathion; Gallus gallus [Seifert 2013]
- methylpirimiphos; Gallus gallus [Seifert 2013]
- mevinphos; Gallus gallus [Seifert 2013]
- Mg2+ (moderate inhibition at 1 mM); Bos taurus [Serrano 1991a]
- Mn2+ (potent inhibitor); Oncorhynchus mykiss [Gonzalez Esquivel 2017]
- Mn2+ (strong inhibition at 1 mM); Bos taurus, Oncorhynchus mykiss [Serrano 1991a]
- Monocrotophos; Gallus gallus [Seifert 2013]
- Monocrotophos (potent teratogen, Kd: 5.4 mM); Gallus gallus [Seifert 1979]
- N,N-Dimethylformamide (inhibition up to 10%, v/v); Cavia porcellus [Santti 1969]
- N-acetylanthranilic acid (15% inhibition at 6.7 mM); Neurospora crassa [Jakoby 1954]
- N-bromosuccinimide; Rattus norvegicus [Gonzalez Esquivel 2017]
- N-bromosuccinimide (marked inhibition); Rattus sp. [Menge 1979]
- N-ethyloxycarbonyl-2-ethyloxy-1,2-dihydroquinoline (53% inhibition at 1 mM); Gallus gallus [Seifert 1979]
- N-formyl-o-aminotoluene (45% inhibition at 6.7 mM); Neurospora crassa [Jakoby 1954]
- Na-bisulfite (50% inhibition at 0.18 mM); Bos taurus [Serrano 1991a]
- Na-bisulfite (50% inhibition at 0.32 mM); Oncorhynchus mykiss [Serrano 1991a]
- Na-bisulfite (complete inhibition at 4 mM); Neurospora crassa [Jakoby 1954]
- Na-bisulfite (strong inhibition 10 mM); Streptomyces parvulus [Katz 1987]
- Na-Metaarsenite; Rattus norvegicus [Gonzalez Esquivel 2017]
- Na-Metaarsenite (marked inhibition); Rattus sp. [Menge 1979]
- Na2S2O4; Rattus norvegicus [Gonzalez Esquivel 2017]
- Na2S2O4 (27% inhibition at 0.04 mM); Rattus sp. [Shinohara 1970]
- NaAsO2; Rattus norvegicus [Gonzalez Esquivel 2017]
- NaAsO2 (25% inhibition at 0.05 mM); Rattus sp. [Shinohara 1970]
- NaAsO2 (marked inhibition); Rattus sp. [Menge 1979]
- NaCN (31% inhibition at 5 mM); Neurospora crassa [Jakoby 1954]
- NaF; Rattus norvegicus [Gonzalez Esquivel 2017]
- NaF (27% inhibition at 10 mM); Rattus sp. [Shinohara 1970]
- NaF (42% inhibition at 5 mM); Gallus gallus [Seifert 1979]
- NaF (at 10 mM: strong inhibition for formamidase I, slight inhibition for formamidase II); Streptomyces parvulus [Katz 1987]
- NaF (strong inhibition for both formamidases I and II at 1 mM); Ogataea henricii [Bode 1979a]
- NaHSO3 (24% inhibition at 0.04 mM); Rattus sp. [Shinohara 1970]
- NaHSO3 (50% inhibition at 0.18 mM); Bos taurus [Serrano 1991a]
- NaHSO3 (50% inhibition at 0.32 mM); Oncorhynchus mykiss [Serrano 1991a]
- NaHSO3 (complete inhibition at 4 mM); Neurospora crassa [Jakoby 1954]
- NaHSO3 (strong inhibition at 1 mM for both formamidases I and II); Ogataea henricii [Bode 1979a]
- NaHSO3 (strong inhibition at at 10 mM); Streptomyces parvulus [Katz 1987]
- NaHSO4; Rattus norvegicus [Gonzalez Esquivel 2017]
- NH2OH*HCl (14% inhibition at 3 mM); Gallus gallus [Seifert 1979]
- O,O-Diethyl-O-(4-nitrophenyl)phosphate (E600, complete inhibition at 1 mM); Rattus sp. [Arndt 1973]
- o-aminobenzamidine (62% inhibition at 0.5 mM); Rattus sp. [Shinohara 1970]
- p-chloromercuribenzoate (strong inhibition at 0.1 mM for both formamidases I and II); Ogataea henricii [Bode 1979a]
- p-hydroxymercuribenzoate (complete inhibition at 1 mM); Streptomyces parvulus [Katz 1987]
- p-nitrophenyldiethyl phosphoric acid (92% inhibition at 10 mM); Gallus gallus [Bailey 1974]
- parathion; Gallus gallus [Seifert 2013]
- phenyl saligenin cyclic phosphate (Kd: 0.00083 mM); Gallus gallus [Seifert 1979]
- phenylalanine (slight inhibition at 20 mM); Bos taurus, Oncorhynchus mykiss [Serrano 1991a]
- phenylmethylsulfonyl fluoride (Kd: 3.3 mM); Gallus gallus [Seifert 1979]
- phenylmethylsulfonyl fluoride (complete inhibition at 1 mM); Gallus gallus [Bailey 1974]
- phenylmethylsulfonyl fluoride (strong inhibition); Streptomyces parvulus [Katz 1987]
- phorate; Gallus gallus [Seifert 2013]
- Phosphamidon; Gallus gallus [Seifert 2013]
- PMSF (binding structure analysis, overview); Drosophila melanogaster [Han 2012]
- Salicyl aldoxime (71% inhibition at 1 mM); Gallus gallus [Seifert 1979]
- tetraethyl diphosphate (Kd: 67 mM); Gallus gallus [Seifert 1979]
- tetraheptylammonium bromide (94% inhibition at 2.5 mM); Gallus gallus [Seifert 1979]
- tetrahexylammonium bromide (56% inhibition at 5 mM); Gallus gallus [Seifert 1979]
- tetraoctylammoniumbromide (94% inhibition at 2.5 mM); Gallus gallus [Seifert 1979]
- tetraphenyl phosphonium bromide (22% inhibition at 5 mM); Gallus gallus [Seifert 1979]
- threonine (19% inhibition at 20 mM); Oncorhynchus mykiss [Serrano 1991a]
- trimethyl-n-decylammonium bromide (65% inhibition at 5 mM); Gallus gallus [Seifert 1979]
- trimethyl-n-decylammonium chloride (65% inhibition at 5 mM); Gallus gallus [Seifert 1979]
- trimethyl-n-hexadecylammonium bromide (100% inhibition at 5 mM); Gallus gallus [Seifert 1979]
- trimethylhexadecylammonium chloride (100% inhibition at 5 mM); Gallus gallus [Seifert 1979]
- trimethylphenylammonium bromide (20% inhibition at 5 mM); Gallus gallus [Seifert 1979]
- trimethylphenylammonium chloride (20% inhibition at 5 mM); Gallus gallus [Seifert 1979]
- Urea (25% inhibition at 2 M); Cavia porcellus [Santti 1969]
- Urea (75% inhibition at 1 M); Gallus gallus [Bailey 1974]
- valine (slight inhibition at 20 mM); Bos taurus [Serrano 1991a]
- Zn2+ (complete inhibition of formamidase I at 1 mM, 88% inhibition of formamidase II at 1 mM); Streptomyces parvulus [Katz 1987]
- Zn2+ (moderate inhibition at 1 mM); Bos taurus [Serrano 1991a]
- Zn2+ (potent inhibitor); Oncorhynchus mykiss [Gonzalez Esquivel 2017]
- Zn2+ (strong inhibition at 0.1 mM, more for formamidase II than formamidase I); Ogataea henricii [Bode 1979a]
- Zn2+ (strong inhibition at 1 mM); Oncorhynchus mykiss [Serrano 1991a]

References:
[Serrano 1991a] Serrano, A.E.; Nagayama, F. Inhibition studies on liver arylformamidases of rainbow trout and cattle (1991), Comp. Biochem. Physiol. B, 99, 281-285.
[Serrano 1991b] Serrano, A.E.; Nagayama, F. Purification and characterization of liver arylformamidase in rainbow trout and cattle (1991), Comp. Biochem. Physiol. B, 98, 381-387.
[Katz 1987] Katz, E.; Brown, D.; Hitchcock, M.J.M. Arylformamidase from Streptomyces parvulus (1987), Methods Enzymol., 142, 225-234.
[Brown 1986] Brown, D.; Hitchcock, M.J.M.; Katz, E Purification and characterization of kynurenine formamidase activities from Streptomyces parvulus (1986), Can. J. Microbiol., 32, 465-472.
[Brown 1980] Brown, D.D.; Hitchcock, M.J.M.; Katz, E. Evidence for a constitutive and inducible form of kynurenine formamidase in an actinomycin-producing strain of Streptomyces parvulus (1980), Arch. Biochem. Biophys., 202, 18-22.
[Seifert 1979] Seifert, J.; Casida, J.E. Inhibition and reactivation of chicken kynurenine formamidase: In vitro studies with organophosphates, N-alkylcarbamates, and phenylmethanesulfonyl fluoride (1979), Pestic. Biochem. Physiol., 12, 273-279.
[Bode 1979a] Bode, R.; Birnbaum, D. Die Formamidase von Hansenula henricii: Isolierung, Charakterisierung und Regulation multipler Formen (1979), Biochem. Physiol. Pflanz., 174, 26-38.
[Bode 1979b] Bode, R.; Birnbaum, D. Vorkommen und Verteilung multipler Formen der Formamidase bei verschiedenen Hefen (1979), Z. Allg. Mikrobiol., 19, 221-222.
[Menge 1979] Menge, U. Formamidase - Untersuchungen zu Mikroheterogenitt, katalytischen Eigenschaften und Inhibitoren (1979), Hoppe-Seyler's Z. Physiol. Chem., 360, 185-196.
[Moore 1978] Moore, G.P.; Sullivan, D.T. Biochemical and genetic characterization of kynurenine formamidase from Drosophila melanogaster (1978), Biochem. Genet., 16, 619-634.
[Jacobson 1978] Jacobson, K.B. A new substrate for formylkynurenine formamidase: N'-Nalpha-diformylkynurenine (1978), Arch. Biochem. Biophys., 186, 84-88.
[Shinohara 1977] Shinohara, R.; Ishiguro, I. New formamidase having substrate specificity for o-formylaminoacetophenone in pig liver (1977), Biochim. Biophys. Acta, 483, 409-415.
[Moore 1975] Moore, G.P.; Sullivan, D.T. The characterization of multiple forms of kynurenine formidase in Drosophila melanogaster (1975), Biochim. Biophys. Acta, 397, 468-477.
[Tsuda 1974] Tsuda, H.; Noguchi, T.; Kido, R. Formamidase in rat brain (1974), J. Neurochem., 22, 679-683.
[Bailey 1974] Bailey, C.B.; Wagner, C. Kynurenine formamidase. Purification and characterization of the adult chicken liver enzyme and immunochemical analyses of the enzyme of developing chicken (1974), J. Biol. Chem., 249, 4439-4444.
[Arndt 1973] Arndt, R.; Junge, W.; Michelsen, K.; Krisch, K. Isolation and molecular properties of formamidase from rat liver cytoplasm (1973), Hoppe-Seyler's Z. Physiol. Chem., 354, 1583-1590.
[Shinohara 1970] Shinohara, R.; Ishiguro, I. The purification and properties of formamidase from rat liver (1970), Biochim. Biophys. Acta, 198, 324-331.
[Santti 1969] Santti, R.S. Formamidase in guinea pig liver II. Effect of aliphatic alcohols (1969), Hoppe-Seyler's Z. Physiol. Chem., 350, 1279-1285.
[Santti 1968] Santti, R.; Soini, J. Kynurenine formamidase and tetrahydrofolic acid (1968), Acta Chem. Scand., 22, 3321-3323.
[Jakoby 1954] Jakoby, W.B. Kynurenine fromamidase from Neurospora (1954), J. Biol. Chem., 207, 657-663.
[Mehler 1950] Mehler, A.H.; Knox, W.E. The conversion of tryptophan to kynurenine in liver. II. The enzymatic hydrolysis of formylkynurenine (1950), J. Biol. Chem., 187, 431-438.
[Kurnasov 2003] Kurnasov, O.; Jablonski, L.; Polanuyer, B.; Dorrestein, P.; Begley, T.; Osterman, A. Aerobic tryptophan degradation pathway in bacteria: novel kynurenine formamidase (2003), FEMS Microbiol. Lett., 227, 219-227.
[Dobrovolsky 2005] Dobrovolsky, V.N.; Bowyer, J.F.; Pabarcus, M.K.; Heflich, R.H.; Williams, L.D.; Doerge, D.R.; Arvidsson, B.; Bergquist, J.; Casida, J.E. Effect of arylformamidase (kynurenine formamidase) gene inactivation in mice on enzymatic activity, kynurenine pathway metabolites and phenotype (2005), Biochim. Biophys. Acta, 1724, 163-172.
[Pabarcus 2005] Pabarcus, M.K.; Casida, J.E. Cloning, expression, and catalytic triad of recombinant arylformamidase (2005), Protein Expr. Purif., 44, 39-44.
[Wogulis 2008] Wogulis, M.; Chew, E.R.; Donohoue, P.D.; Wilson, D.K. Identification of formyl kynurenine formamidase and kynurenine aminotransferase from Saccharomyces cerevisiae using crystallographic, bioinformatic and biochemical evidence (2008), Biochemistry, 47, 1608-1621.
[Ferguson 2009] Ferguson, L.; Jiggins, C. Shared and divergent expression domains on mimetic Heliconius wings (2009), Evol. Dev., 11, 498-512.
[Zummo 2012] Zummo, F.P.; Marineo, S.; Pace, A.; Civiletti, F.; Giardina, A.; Puglia, A.M. Tryptophan catabolism via kynurenine production in Streptomyces coelicolor: identification of three genes coding for the enzymes of tryptophan to anthranilate pathway (2012), Appl. Microbiol. Biotechnol., 94, 719-728.
[Han 2012] Han, Q.; Robinson, H.; Li, J. Biochemical identification and crystal structure of kynurenine formamidase from Drosophila melanogaster (2012), Biochem. J., 446, 253-260.
[Diaz-Saez 2014] Diaz-Saez, L.; Srikannathasan, V.; Zoltner, M.; Hunter, W.N. Structures of bacterial kynurenine formamidase reveal a crowded binuclear zinc catalytic site primed to generate a potent nucleophile (2014), Biochem. J., 462, 581-589.
[Seifert 2013] Seifert, J. Structural requirements of organophosphorus insecticides (OPI) to inhibit chicken yolk sac membrane kynurenine formamidase related to OPI teratogenesis (2013), Environ. Toxicol. Pharmacol., 35, 200-206.
[Gonzalez Esquivel 2017] Gonzalez Esquivel, D.; Ramirez-Ortega, D.; Pineda, B.; Castro, N.; Rios, C.; Perez de la Cruz, V. Kynurenine pathway metabolites and enzymes involved in redox reactions (2017), Neuropharmacology, 112, 331-345 .
[Butt 2016] Butt, A.; Halliday, N.; Williams, P.; Atkins, H.S.; Bancroft, G.J.; Titball, R.W. Burkholderia pseudomallei kynB plays a role in AQ production, biofilm formation, bacterial swarming and persistence (2016), Res. Microbiol., 167, 159-167 .
[Seifert 2017] Seifert, J. Embryo yolk sac membrane kynurenine formamidase of l-tryptophan to NAD+ pathway as a primary target for organophosphorus insecticides (OPI) in OPI-induced NAD-associated avian teratogenesis (2017), Toxicol. In Vitro, 44, 357-360 .